Possible Homo sapiens genes, matched automatically to the figure's text: SHH, GLI1, SMO, PTCH1

Caption: Potential mechanisms of Shh signaling pathway in maintaining BBB integrity. Model 1 (Shown by black lines and arrows): Astrocytes secrete Shh, which binds to its receptor Ptch1 on BECs to activate Smo and initiate the transcription of Gli1 and other target genes. This signaling leads to the upregulation of junctional proteins that restrict paracellular diffusion across the BBB, along with a reduction in transcellular transport. Model 2 (Shown by green lines and arrows): Binding of Shh to the Ptch1 receptor on astrocytes activates downstream Shh signaling targets, including Gli1, leading to reduced transcytosis in BECs. After TBI or in AD, Shh expression is suppressed, leading to increased endothelial transcytosis and BBB permeability. The downregulation of Shh following TBI is mediated by Endothelin-1 (ET-1), which activates endothelin ETB receptors. Created with BioRender.com
Paper: Blood–brain barrier disruption: a pervasive driver and mechanistic link between traumatic brain injury and Alzheimer's disease. Bryan Sun, et al. Transl Neurodegener. 2025;14(NA). PMC11938631, F6
Pathway figure: Mechanisms of Shh signaling pathway in maintaining BBB integrity
